Pathway: GDP-alpha-D-mannose biosynthesis
Organism: Yarrowia lipolytica (strain CLIB 122 / E 150) (Yeast) (Candida lipolytica)

Class: Nucleotide-sugar biosynthesis

Sub-pathway: GDP-alpha-D-mannose from alpha-D-mannose 1-phosphate (GTP route)
Step 1 of 1: Mannose-1-phosphate guanyltransferase, gene MPG1 (YALI0C06490g), UniProt Q6CCU3, EC 2.7.7.13
  alpha-D-mannose 1-phosphate + GTP + H(+) = GDP-alpha-D-mannose + diphosphate [RHEA:15229]
  Location: Cytoplasm
  Function: Involved in cell wall synthesis where it is required for glycosylation. Involved in cell cycle progression through cell-size checkpoint (By similarity).
